# d[Leu4Lys8]VP
Type: peptide

Targets:
OT receptor [Oxtr] (agonist, full agonist; pKi 7.2; rat; PMID 17300166)
V1A receptor [Avpr1a] (agonist, full agonist; pKi 5.4; rat; PMID 17300166)
V1B receptor [Avpr1b] (agonist, full agonist, selective; pKi 9.8; rat; PMID 17495006)
V2 receptor [Avpr2] (agonist, full agonist; pKi 7.0; rat; PMID 17300166)